WASL homomer
Homo sapiens, CORUM

N-WASp undergoes self-association upon increasing concentration and the monomeric form activates actin polymerization and is favored by Grb2 binding.

Synonyms: N-WASp homomer complex
Functions: actin cytoskeleton organization
Cell line: in vitro
Purification: protein cross-linking with a bifunctional reagent
Reference: PMID 10781580

Subunits (1):
- WASL (WASP like actin nucleation promoting factor): Actin nucleation-promoting factor WASL
